PSMC2: innate immunity interactions
Curated in InnateDB. Organism: Homo sapiens.

- PSMC2 interacts with TRAF6 (physical association). tandem affinity purification, PMID 14743216; anti tag coimmunoprecipitation, embryonic kidney cell line, PMID 14743216; affinity chromatography technology, PMID 14743216